nsmaf (ZFIN:ZDB-GENE-050417-342)
GO-CAM causal activity model. Organism: Danio rerio.

Annotated activities:
- nsmaf acts causally upstream of or within neutrophil chemotaxis [mutant phenotype: PMID 22802420]
- nsmaf acts causally upstream of or within leukocyte chemotaxis involved in inflammatory response [mutant phenotype: PMID 22802420]
- nsmaf acts causally upstream of or within leukocyte chemotaxis involved in immune response [mutant phenotype: PMID 22802420]